hypothetical protein (PA3575)

Organism: Pseudomonas aeruginosa PAO1
Location: Cytoplasmic Membrane
General function: respiratory electron transport chain